nitric oxide dioxygenase
Rhea reaction RHEA:19469

Enzyme classification: EC 1.14.12.17, nitric oxide dioxygenase
Equation: 2 nitric oxide + NADH + 2 O2 = 2 nitrate + NAD(+) + H(+)
Left side:
- 2 x nitric oxide: CHEBI:16480; formula NO, charge 0; SMILES [N]=O
- 2 x O2 [dioxygen]: CHEBI:15379; formula O2, charge 0; SMILES O=O
- NADH [NADH(2−)]: CHEBI:57945; formula C21H27N7O14P2, charge -2; SMILES NC(=O)C1=CN([C@@H]2O[C@H](COP(=O)([O-])OP(=O)([O-])OC[C@H]3O[C@@H](n4cnc5c(N)ncnc54)[C@H](O)[C@@H]3O)[C@@H](O)[C@H]2O)C=CC1
Right side:
- 2 x nitrate: CHEBI:17632; formula NO3, charge -1; SMILES O=[N+]([O-])[O-]
- NAD(+) [NAD(1−)]: CHEBI:57540; formula C21H26N7O14P2, charge -1; SMILES NC(=O)c1ccc[n+]([C@@H]2O[C@H](COP(=O)([O-])OP(=O)([O-])OC[C@H]3O[C@@H](n4cnc5c(N)ncnc54)[C@H](O)[C@@H]3O)[C@@H](O)[C@H]2O)c1
- H(+) [hydron]: CHEBI:15378; formula H, charge 1; SMILES [H+]
Reaction SMILES (left to right): [N]=O.[N]=O.NC(=O)C1=CN([C@@H]2O[C@H](COP(=O)([O-])OP(=O)([O-])OC[C@H]3O[C@@H](N4C=NC5=C4N=CN=C5N)[C@H](O)[C@@H]3O)[C@@H](O)[C@H]2O)C=CC1.O=O.O=O>>O=[N+]([O-])[O-].O=[N+]([O-])[O-].NC(=O)C1=CC=C[N+]([C@@H]2O[C@H](COP(=O)([O-])OP(=O)([O-])OC[C@H]3O[C@@H](N4C=NC5=C4N=CN=C5N)[C@H](O)[C@@H]3O)[C@@H](O)[C@H]2O)=C1.[H+]
Status: approved, chemically balanced.
Gene Ontology function: GO:0008941 nitric oxide dioxygenase [NAD(P)H] activity
Cross-references: EcoCyc R621-RXN; MetaCyc R621-RXN; KEGG R05724

Enzymes curated in Swiss-Prot (47 proteins, 45 organisms):
- Cupriavidus necator (strain ATCC 17699 / DSM 428 / KCTC 22496 / NCIMB 10442 / H16 / Stanier 337) (Ralstonia eutropha): hmp, Flavohemoprotein (P39662; experimental; PMID:10922365)
- Escherichia coli (strain K12): hmp, Flavohemoprotein (P24232; experimental; PMID:11751864)
- Saccharomyces cerevisiae (strain ATCC 204508 / S288c) (Baker's yeast): YHB1, Flavohemoprotein (P39676; experimental; PMID:10922365)
- Bacillus anthracis: hmp, Flavohemoprotein (Q81T23; by sequence model)
- Bacillus cereus (strain ATCC 10987 / NRS 248): hmp, Flavohemoprotein (Q73B49; by sequence model)
- Bacillus cereus (strain ATCC 14579 / DSM 31 / CCUG 7414 / JCM 2152 / NBRC 15305 / NCIMB 9373 / NCTC 2599 / NRRL B-3711): hmp, Flavohemoprotein (Q81FW4; by sequence model)
- Bacillus subtilis (strain 168): hmp, Flavohemoprotein (P49852; by similarity)
- Bacillus thuringiensis subsp. konkukian (strain 97-27): hmp, Flavohemoprotein (Q6HLA6; by sequence model)
- Bordetella bronchiseptica (strain ATCC BAA-588 / NCTC 13252 / RB50) (Alcaligenes bronchisepticus): hmp, Flavohemoprotein (Q7WHW5; by sequence model)
- Bordetella parapertussis (strain 12822 / ATCC BAA-587 / NCTC 13253): hmp, Flavohemoprotein (Q7TTP2; by sequence model)
- Bordetella pertussis (strain Tohama I / ATCC BAA-589 / NCTC 13251): hmp, Flavohemoprotein (Q7TTP0; by sequence model)
- Burkholderia sp. (strain TH2): hmp, Flavohemoprotein (Q8GAZ4; by sequence model)
- Candida albicans (strain SC5314 / ATCC MYA-2876) (Yeast): YHB1, Flavohemoprotein (Q59MV9)
- Candida norvegensis (Yeast) (Candida mycoderma): Flavohemoprotein (Q03331)
- Chromobacterium violaceum (strain ATCC 12472 / DSM 30191 / JCM 1249 / CCUG 213 / NBRC 12614 / NCIMB 9131 / NCTC 9757 / MK): hmp, Flavohemoprotein (Q7NSD8; by sequence model)
- Deinococcus radiodurans (strain ATCC 13939 / DSM 20539 / JCM 16871 / CCUG 27074 / LMG 4051 / NBRC 15346 / NCIMB 9279 / VKM B-1422 / R1): hmp, Flavohemoprotein (Q9RYR5; by sequence model)
- Dickeya dadantii (strain 3937) (Erwinia chrysanthemi (strain 3937)): hmp, Flavohemoprotein (Q47266; by similarity)
- Dictyostelium discoideum (Social amoeba): fhbB, Flavohemoprotein B (Q54D73); fhbA, Flavohemoprotein A (Q9UAG7)
- Escherichia coli O157:H7: hmp, Flavohemoprotein (Q7ABK6; by sequence model)
- Escherichia coli O6:H1 (strain CFT073 / ATCC 700928 / UPEC): hmp, Flavohemoprotein (Q8FF30; by sequence model)
- Giardia intestinalis (strain ATCC 50581 / GS clone H7) (Giardia lamblia): hmpA, Flavohemoprotein (C6LR75)
- Giardia intestinalis (strain ATCC 50803 / WB clone C6) (Giardia lamblia): hmpA, Flavohemoprotein (E2RTZ4)
- Giardia intestinalis (strain P15) (Giardia lamblia): hmpA-2, Flavohemoprotein-2 (E1F8H4); hmpA-1, Flavohemoprotein-1 (E1F8Q4)
- Halalkalibacterium halodurans (strain ATCC BAA-125 / DSM 18197 / FERM 7344 / JCM 9153 / C-125) (Bacillus halodurans): hmp, Flavohemoprotein (Q9RC40; by sequence model)
- Oceanobacillus iheyensis (strain DSM 14371 / CIP 107618 / JCM 11309 / KCTC 3954 / HTE831): hmp, Flavohemoprotein (Q8ETH0; by sequence model)
- Pectobacterium atrosepticum (strain SCRI 1043 / ATCC BAA-672) (Erwinia carotovora subsp. atroseptica): hmp, Flavohemoprotein (Q6D245; by sequence model)
- Photobacterium profundum (strain SS9): hmp, Flavohemoprotein (Q6LM37; by sequence model)
- Photorhabdus laumondii subsp. laumondii (strain DSM 15139 / CIP 105565 / TT01) (Photorhabdus luminescens subsp. laumondii): hmp, Flavohemoprotein (Q7N215; by sequence model)
- Pseudomonas aeruginosa (strain ATCC 15692 / DSM 22644 / CIP 104116 / JCM 14847 / LMG 12228 / 1C / PRS 101 / PAO1): hmp, Flavohemoprotein (Q9I0H4; by sequence model)
- Pseudomonas putida (strain ATCC 47054 / DSM 6125 / CFBP 8728 / NCIMB 11950 / KT2440): hmp, Flavohemoprotein (Q88PP0; by sequence model)
- Rhizobium meliloti (strain 1021) (Ensifer meliloti) (Sinorhizobium meliloti): hmp, Flavohemoprotein (Q7WUM8; by sequence model)
- Rhodopirellula baltica (strain DSM 10527 / NCIMB 13988 / SH1): hmp, Flavohemoprotein (Q7UIY1; by sequence model)
- Salmonella choleraesuis (strain SC-B67): hmp, Flavohemoprotein (Q57LF5; by sequence model)
- Salmonella paratyphi A (strain ATCC 9150 / SARB42): hmp, Flavohemoprotein (Q5PIH6; by sequence model)
- Salmonella typhi: hmp, Flavohemoprotein (Q8Z4M3; by sequence model)
- Salmonella typhimurium (strain LT2 / SGSC1412 / ATCC 700720): hmp, Flavohemoprotein (P26353; by similarity)
- Schizosaccharomyces pombe (strain 972 / ATCC 24843) (Fission yeast): SPAC869.02c, Flavohemoprotein (Q9URY5)
- Shigella flexneri: hmp, Flavohemoprotein (Q7C0F9; by sequence model)
- Vibrio cholerae serotype O1 (strain ATCC 39315 / El Tor Inaba N16961): hmp, Flavohemoprotein (Q9KMY3; by similarity)
- Vibrio parahaemolyticus serotype O3:K6 (strain RIMD 2210633): hmp, Flavohemoprotein (P40609; by similarity)
- Vibrio vulnificus (strain CMCP6): hmp, Flavohemoprotein (Q8DCU2; by sequence model)
- Vibrio vulnificus (strain YJ016): hmp, Flavohemoprotein (Q7MH09; by sequence model)
- Xylella fastidiosa (strain 9a5c): hmp, Flavohemoprotein (Q9PH91; by sequence model)
- Xylella fastidiosa (strain Temecula1 / ATCC 700964): hmp, Flavohemoprotein (Q87F90; by sequence model)
- Yersinia pestis: hmp, Flavohemoprotein (Q8ZCR0; by sequence model)

Literature: PMID:9724711, PMID:11751864, PMID:20691663, PMID:10922365, PMID:9756889
